SynGO synapse annotation of Rnf216
Organism: Rattus norvegicus
Type: Gene Ontology causal activity model
Rationale: * GFP-Triad3A colocalized with clathrin-DsRed in dendritic shafts and spines of hippocam- pal neurons (Figure 6A) but not with the postsynaptic density marker Homer-DsRed (Figure 6B). * Endogenous Triad3A in dendritic spines tightly overlapped with clathrin- DsRed within a subdomain of the spine (Figure 6C) * Immunogold electron microscopy (EM) of rat CA1 hippocampus in vivo shows Triad3A immunogold labeling near the membrane and on vesicle-like structures in both presynaptic terminals and postsynaptic spines (Figure 6E). * (>30%) of gold particles were positioned along the plasma membrane near the PSD. Experimental description: Supp info: Hippocampal neurons were isolated from E18 rat embryos and cultured as previously described (Ehlers, 2000)
Gene products: Rnf216

Annotated activities:
1. activity of Rnf216 [electron microscopy, immunodetection assay: PMID 24945773]
   occurs in: postsynaptic endocytic zone (part of Schaffer collateral - CA1 synapse) [PMID 24945773]